TGF beta receptor I degradation signaling ( TGF-beta_super_family_signaling_pathway(canonical) )

Organism: Homo sapiens
Source: INOH (Pathway Commons 12) IEV_0000889

References, PMID: 11163210

Steps in order:

1. Binding
Smad7 + smurf2 → Smad7:smurf1/2 {form 2}
Compartment: extrinsic component of cytoplasmic side of plasma membrane
Where:
  Smad7: any of SMAD7
  Smad7:smurf1/2 {form 2} = complex of smurf2, Smad7
References, PMID: 11163210
Followed by: step 2

2. Binding
TGF beta receptor I [integral component of plasma membrane] + Smad7:smurf1/2 {form 2} [extrinsic component of cytoplasmic side of plasma membrane] → (smad7:smurf1/2):TGF beta receptor I {form 1} [plasma membrane]
Where:
  TGF beta receptor I: any of BMPR1B, ACVR1, TGFBR1, ACVR1B, BMPR1A, ACVRL1
  (smad7:smurf1/2):TGF beta receptor I {form 1} = complex of TGF beta receptor I, Smad7:smurf1/2 {form 2}
References, PMID: 11163210
Followed by: step 3

3. Ubiquitination reaction
TGF beta receptor I → TGF beta receptor I_ub {ubiquitinated}
Compartment: integral component of plasma membrane
Catalyst: smurf2 [extrinsic component of cytoplasmic side of plasma membrane]
Where:
  TGF beta receptor I_ub: any of BMPR1B, ACVR1, TGFBR1, ACVR1B, BMPR1A, ACVRL1
References, PMID: 11163210
Followed by: step 4

4. Proteasome degradation
TGF beta receptor I_ub {ubiquitinated} → (degraded)
Compartment: integral component of plasma membrane
Catalyst: 26S proteasome [extrinsic component of cytoplasmic side of plasma membrane]
Where:
  26S proteasome: any of PSMC3, PSMA5, PSMD9, PSMD12, PSMD11, PSMB8, PSMD1, PSMD10, PSMA6, PSMD5, PSMA4, PSMA3, PSMA2, PSMA1, PSMB10, PSMB1, PSMB9, PSMC1, PSMC2, PSMD4, PSMC5, PSMB2, PSMB3, PSMD13, PSMD3, PSMD7, PSMD2, PSMB7, PSMC4, PSMB5, PSMB6, PSMB4, PSMA7, PSMD6, PSMD8
References, PMID: 11163210

Genes (43): ACVR1, ACVR1B, ACVRL1, BMPR1A, BMPR1B, PSMA1, PSMA2, PSMA3, PSMA4, PSMA5, PSMA6, PSMA7, PSMB1, PSMB10, PSMB2, PSMB3, PSMB4, PSMB5, PSMB6, PSMB7, PSMB8, PSMB9, PSMC1, PSMC2, PSMC3, PSMC4, PSMC5, PSMD1, PSMD10, PSMD11, PSMD12, PSMD13, PSMD2, PSMD3, PSMD4, PSMD5, PSMD6, PSMD7, PSMD8, PSMD9, SMAD7, SMURF2, TGFBR1